Organism: Homo sapiens

Receptors in cell-cell communication lists:
1. AR (Androgen receptor): listed by CellPhoneDB v5; Signaling by Steroids; ligand-receptor

Ligand: Dihydrotestosterone (made or released through SRD5A1)